# Impad1, inositol monophosphatase domain containing 1 (Rattus norvegicus)

Lipid-related gene in the LIPID MAPS Proteome Database (LMP013353). Gene ID 312952. UniProt D4AD37.

Synonyms: IMP 3; gPAPP; RGD1306455;
Alternate names: inositol monophosphatase 3; Ac2-190; IMPase 3; golgi-resident PAP phosphatase; myo-inositol monophosphatase A3; inositol-1(or 4)-monophosphatase 3; inositol monophosphatase domain-containing protein 1; Golgi 3-prime phosphoadenosine 5-prime phosphate 3-prime phosphatase;
Map Location: chromosome:17
EC Number: 3.1.3.25
Catalytic Activity: Adenosine 3',5'-bisphosphate + H(2)O = adenosine 5'-phosphate + phosphate.
Catalytic Activity: Myo-inositol phosphate + H(2)O = myo-inositol + phosphate.
Cofactor: Name=Mg(2+); Xref=ChEBI:CHEBI:18420; Evidence= ;
Enzyme Regulation: Strongly inhibited by lithium.
Function: May play a role in the formation of skeletal elements derived through endochondral ossification, possibly by clearing adenosine 3',5'-bisphosphate produced by Golgi sulfotransferases during glycosaminoglycan sulfation
Pathway: Polyol metabolism; myo-inositol biosynthesis; myo- inositol from D-glucose 6-phosphate: step 2/2.
Ptm: Contains N-linked glycan resistant to endoglycosydase H
Similarity: Belongs to the inositol monophosphatase family
Subcellular Location: Golgi apparatus, trans-Golgi network membrane ; Single-pass type II membrane protein .
KEGG pathways: Inositol phosphate metabolism; Inositol phosphate metabolism, Ins(1,3,4,5)P4 => Ins(1,3,4)P3 => myo-inositol; Metabolic pathways; Phosphatidylinositol signaling system; Sulfur metabolism
GO function: 3'(2'),5'-bisphosphate nucleotidase activity (IEA); inositol monophosphate 1-phosphatase activity (IEA); inositol monophosphate 3-phosphatase activity (IEA); inositol monophosphate 4-phosphatase activity (IEA); metal ion binding (IEA)
GO process: inositol biosynthetic process (IEA); phosphatidylinositol phosphorylation (IEA)
GO component: Golgi apparatus (IEA); integral component of membrane (IEA)
Domains: Inositol monophosphatase, conserved site; Inositol_monophosphatase